MNXR121075: reaction in the MetaNetX namespace

Reaction: L-methionine residue (MNXM1928) [side 1] + H2O (WATER) [side 1] = L-methionine (R)-S-oxide residue (MNXM731287) [side 1] + 2 e(-) (MNXM861) [side 2]
Not balanced or not checked. Transport between compartments.

The same reaction in each source database:
- MetaCyc RXN-17662: a protein-L-methionine-(R)-S-oxide [outside] + 2 H+ [outside] + 2 E- [inside] => a [protein]-L-methionine [outside] + H2O [outside]
